Relations of Homo sapiens ARMC6 in Comparative Toxicogenomics Database, through Pathway Commons
Pathway Commons computed the links between genes from records about chemicals. Many just mean that two genes share a chemical or a treatment in the cited papers.

ARMC6 has its expression controlled by FGF2 [PMID 37664457]; PPARA [PMID 19710929].
ARMC6 is affected by 2-palmitoylglycerol [PMID 37199045]; Aflatoxin B2 alpha [PMID 30157460]; Copper [PMID 20971185]; acrylamide [PMID 32763439]; all-trans-retinoic acid [PMID 33167477]; atrazine [PMID 22378314, 25929836]; benzo[a]pyrene [PMID 20106945, 30157460]; bisphenol A [PMID 37567409]; pirinixic acid [PMID 19710929]; sodium arsenite [PMID 29361514, 34032870]; valproic acid [PMID 25979313].